# N-[4-(2-tert-butylphenyl)sulfonylphenyl]-2,3,4-trihydroxy-5-[(2-propan-2-ylphenyl)methyl]benzamide
Type: chemical
Organism: Homo sapiens
Identifier: CHEBI:95008

Targets:
- N-[4-(2-tert-butylphenyl)sulfonylphenyl]-2,3,4-trihydroxy-5-[(2-propan-2-ylphenyl)methyl]benzamide (chemical) down-regulates BCL2 by chemical inhibition. Other
- N-[4-(2-tert-butylphenyl)sulfonylphenyl]-2,3,4-trihydroxy-5-[(2-propan-2-ylphenyl)methyl]benzamide (chemical) down-regulates BCL2L1 by chemical inhibition. Other
- N-[4-(2-tert-butylphenyl)sulfonylphenyl]-2,3,4-trihydroxy-5-[(2-propan-2-ylphenyl)methyl]benzamide (chemical) down-regulates MCL1 by chemical inhibition. Other